GRAMD3: innate immunity interactions
Curated in InnateDB. Organism: Homo sapiens.

GRAMD3 interacts with ABO (physical association). two hybrid, PMID 25416956